Organism: Bacillus cereus (strain AH187)

Sub-pathway: (R)-pantoate from 3-methyl-2-oxobutanoate
Step 1 of 2: 3-methyl-2-oxobutanoate hydroxymethyltransferase, gene panB (BCAH187_A1706), UniProt B7HL53, EC 2.1.2.11
  (6R)-5,10-methylene-5,6,7,8-tetrahydrofolate + 3-methyl-2-oxobutanoate + H2O = 2-dehydropantoate + (6S)-5,6,7,8-tetrahydrofolate [RHEA:11824]
  Cofactors: Mg(2+)
  Location: Cytoplasm
  Evidence for the pathway: by sequence model

Sub-pathway: beta-alanine from L-aspartate
Step 1 of 1: Aspartate 1-decarboxylase, gene panD (BCAH187_A1708), UniProt B7HL55, EC 4.1.1.11
  L-aspartate + H(+) = beta-alanine + CO2 [RHEA:19497]
  Cofactors: pyruvate
  Location: Cytoplasm
  Function: Catalyzes the pyruvoyl-dependent decarboxylation of aspartate to produce beta-alanine.
  Evidence for the pathway: by sequence model

Sub-pathway: (R)-pantothenate from (R)-pantoate and beta-alanine
Step 1 of 1: Pantothenate synthetase, gene panC (BCAH187_A1707), UniProt B7HL54, EC 6.3.2.1
  (R)-pantoate + beta-alanine + ATP = (R)-pantothenate + AMP + diphosphate + H(+) [RHEA:10912]
  Location: Cytoplasm
  Function: Catalyzes the condensation of pantoate with beta-alanine in an ATP-dependent reaction via a pantoyl-adenylate intermediate.
  Evidence for the pathway: by sequence model

Pathway: (R)-pantothenate biosynthesis (cofactor biosynthesis) in Bacillus cereus (strain AH187).
